ZDHHC7 regulates progesterone receptor activity at plasma membrane (Human)
Organism: Homo sapiens
Type: Gene Ontology causal activity model
Gene products: PGR, ZDHHC7

Steps, upstream to downstream:
1. protein-cysteine S-palmitoyltransferase activity, enabled by ZDHHC7 [PMID 22031296]
   input: PGR [PMID 22031296]
   occurs in: Golgi apparatus [PMID 16647879]
   part of: protein localization to plasma membrane (part of progesterone receptor signaling pathway) [PMID 22031296]
   directly positively regulates (+) step 2 (PGR nuclear receptor activity) [PMID 22031296]
2. nuclear receptor activity, enabled by PGR [PMID 10757795]
   occurs in: plasma membrane [PMID 22031296]
   part of: progesterone receptor signaling pathway [PMID 22031296]
   small-molecule activator (+): progesterone